Nickel import ATP-binding protein NikD (nikD, b3479, UniProt P33593)

Organism: Escherichia coli K-12 MG1655
EC: 7.2.2.11
Location: Cell inner membrane; Peripheral membrane protein
General function: Involved in nucleotide binding
Specific function: Part of the ABC transporter complex NikABCDE involved in nickel import. Responsible for energy coupling to the transport system

Reactions:
ADP + Phosphate + 4 Hydrogen ion + Heme + Nickel(2+) + Iron chelate + Taurine + Molybdate + Magnesium + Fe3+ + Potassium + Polyamine + vitamin B12 + Sulfate + glycerol-3-phosphate + Phosphonate + D-Maltose <=> Adenosine triphosphate + 3 Hydrogen ion + Water (R00086; PMID 21988831)
Adenosine triphosphate + Water + Ni(2+)(Out) => ADP + Inorganic phosphate + Ni(2+)(In)

Metabolites:
Adenosine triphosphate; ADP; Hydrogen ion; Inorganic phosphate; Nickel; Phosphate; Water

Gene Ontology:
Component: cell part; membrane; plasma membrane
Function: adenyl nucleotide binding; adenyl ribonucleotide binding; ATP binding; ATPase activity; binding; catalytic activity; cation binding; cation transmembrane transporter activity; di-, tri-valent inorganic cation transmembrane transporter activity; hydrolase activity; hydrolase activity, acting on acid anhydrides; hydrolase activity, acting on acid anhydrides, in phosphorus-containing anhydrides; inorganic cation transmembrane transporter activity; ion binding; ion transmembrane transporter activity; metal ion binding; nickel ion binding; nickel ion transmembrane transporter activity; nickel-transporting ATPase activity; nucleoside binding; nucleoside-triphosphatase activity; nucleotide binding; purine nucleoside binding; pyrophosphatase activity; substrate-specific transmembrane transporter activity; transition metal ion binding; transmembrane transporter activity; transporter activity
Process: cation transport; establishment of localization; ion transport; metal ion transport; nickel ion transport; transition metal ion transport; transport

References:
PMID 9278503, PMID 16738553, PMID 7934931, PMID 8041620